Pathway figure: The HIF degradation pathway
Paper: Chromatin as an oxygen sensor and active player in the hypoxia response. Andrew Melvin, et al. Cell Signal. 2012 Jan;24(1):35-43. PMC3476533, F1

Caption: The HIF degradation pathway. In normoxia the hydroxylases (PHDs and FIH) use O2 to hydroxylate HIF-1α in the Oxygen Dependent Degradation Domain (ODDD) and the C-Terminal Activation Domain (CTAD). Hydroxylation in the ODDD targets HIF-1α for ubiquitination by the VHL containing E3 ligase complex and HIF-1α is then degraded by the proteasome. In moderate hypoxia the PHDs are inhibited causing HIF-1α accumulation and its dimerisation with HIF-1β. Further decreases in oxygen cause FIH inhibition and subsequent interaction of the HIF-1α-CTAD with co-activators such as p300/CBP.
